Cd80 (MGI:MGI:101775)
Organism: Mus musculus
Type: Gene Ontology causal activity model

Annotated activities:
- Cd80 acts causally upstream of or within positive regulation of alpha-beta T cell proliferation [direct assay: PMID 1385153]
- Cd80 acts causally upstream of or within positive regulation of T cell proliferation [genetic interaction: PMID 23793062]
- Cd80 acts causally upstream of or within cellular response to lipopolysaccharide [direct assay: PMID 19047410]
- Cd80 acts causally upstream of or within T cell costimulation [direct assay: PMID 1385153]
- Cd80 has protein binding [physical interaction: PMID 1385153]
Other statements:
- Cd80 (located in external side of plasma membrane (part of B cell)) [direct assay: PMID 8566034]
- Cd80 (located in external side of plasma membrane (part of astrocyte)) [direct assay: PMID 15314074]
- Cd80 (located in external side of plasma membrane (part of microglial cell)) [direct assay: PMID 15314074]
- Cd80 (located in external side of plasma membrane (part of myeloid dendritic cell)) [direct assay: PMID 15240714]
- Cd80 (located in external side of plasma membrane) [direct assay: PMID 1385153]
- Cd80 (part of protein complex involved in cell adhesion) [sequence orthology: PMID 7544393]